Causal activity model. Organism: Danio rerio.

1. activity of mrpl4 [mutant phenotype: PMID 37009823]
   is causally upstream of or within positive regulation of Notch signaling pathway [mutant phenotype: PMID 37009823]

Gene products: mrpl4

Model: Positive regulation of Notch signaling pathway enabled by mrpl4 Drer